A mathematical model


Rules and equations
- d(M)/dt = ao * (A - P - Kd + ((A - P - Kd)^2 + 4 * A * Kd)^0.5) / (2 * A) - bo * M
- d(Pc)/dt = at * M - bt * Pc
- d(P)/dt = ah * Pc - bh * P
- (variable not named in the file) = x^y

Functions
- max(x, y) = {x if x > y; otherwise y}
- min(x, y) = {x if x < y; otherwise y}
- heav(x) = {0 if x < 0; 1 if x > 0}

Parameters
ao = 1; at = 1; ah = 1; bo = 1; bt = 1; bh = 1; A = 0.0659; Kd = 1e-05; M = 0.1; Pc = 0.1; P = 0.1

This is SNF.ode (SBML model, repository matthiaskoenig/sbmlutils).



XPP model
This model was converted from XPP ode format to SBML using sbmlutils-0.1.5a6.
########################################################################## # Simple model of circadian clock with SNF structure # Generated: 12-Sep-2012 00:39:32 # Generated by Jae Kyoung Kim and Daniel Forger by using SBtoolbox2 # This file can be used by XPPAUT for simulation and # bifurcation analysis. ##########################################################################
######################################################## # DIFFERENTIAL EQUATIONS ######################################################## M'=ao*(A-P-Kd+((A-P-Kd)^2+4*A*Kd)^0.5)/(2*A)-bo*M Pc'=at*M-bt*Pc P'=ah*Pc-bh*P
######################################################## # PARAMETERS ######################################################## param ao=1 param at=1 param ah=1 param bo=1 param bt=1 param bh=1 param A=0.0659 param Kd=1e-05
######################################################## # FUNCTIONS ######################################################## power(x,y)=x^y
######################################################## # INITIAL CONDITIONS ######################################################## M(0)=0.1 Pc(0)=0.1 P(0)=0.1
######################################################## # INTEGRATOR SETTINGS AND DONE ######################################################## @ method=stiff @ bounds=100000 @ maxstor=20000 done
This file has been produced by sbmlutils.
Copyright © 2017 Matthias Koenig
Redistribution and use of any part of this model, with or without modification, are permitted provided that the following conditions are met:
Redistributions of this SBML file must retain the above copyright notice, this list of conditions and the following disclaimer.
Redistributions in a different form must reproduce the above copyright notice, this list of conditions and the following disclaimer in the documentation and/or other materials provided with the distribution.